Ca2+-activated K+ Channel Auxiliary Subunit Slowpoke-β (Sloβ)
Organism: Homo sapiens
Source: TCDB, family

Members (3):
KCNMB1, KCNMB2, KCNMB3